Complex: SCF(TIR1) ubiquitin ligase complex, variant CUL1-RBX1A-ASK16
Organism: Arabidopsis thaliana
Complex Portal accession: CPX-1529
Also called: CRL1 complex; Cullin-RING Ligase 1 complex; Cullin-RING ubiquitin Ligase 1 complex; Cullin-Really Interesting New Gene E3 Ligase 1; Cullin-RING E3 ubiquitin ligase 1; SCF-TIR1 ubiquitin-ligase complex
Assembly: Heterotetramer

SCF-TIR1 is a member of the SCF (Skp1-Cullin-F-box) E3 ubiquitin ligase family, which catalyse the last step of ubiquitination cascade, promoting transfer of ubiquitin from an E2 enzyme to form a covalent bond with a substrate lysine. It perceives auxin signal and degrades Aux/IAA transcription repressors.

Properties: CUL1 is elongated and functions as a scaffold in the complex. ASK16 binds to the N-terminal region of CUL1 and acts as an adapter recruiting the F-box protein TIR1 which binds to indole-3-acetic acid (IAA) and the substrate, Aux/IAA transcription repressors. RBX1A binds to the C-terminal cullin-homology domain of CUL1 and recruits E2 enzyme. The leucine-rich repeat domain of TIR1 contains an inositol hexakisphosphate co-factor and recognizes auxin and the Aux/IAA polypeptide substrate through a single surface pocket. Anchored to the base of the TIR1 pocket, auxin binds to a partially promiscuous site. Docked on top of auxin, the Aux/IAA substrate peptide occupies the rest of the TIR1 pocket and completely encloses the hormone-binding site. By filling in a hydrophobic cavity at the protein interface, auxin enhances the TIR1-substrate interactions by acting as a molecular glue.

Gene Ontology: response to auxin (GO:0009733); SCF ubiquitin ligase complex (GO:0019005); auxin-activated signaling pathway (GO:0009734)

Components:
1. myo-inositol hexakisphosphate (CHEBI:17401), 1 copy
2. zinc(2+) (CHEBI:29105), 3 copies
3. ASK16 (SKP1-like protein 16, UniProt O81055), 1 copy
4. TIR1 (Protein TRANSPORT INHIBITOR RESPONSE 1, UniProt Q570C0), 1 copy
5. RBX1A (RING-box protein 1a, UniProt Q940X7), 1 copy
6. CUL1 (Cullin-1, UniProt Q94AH6), 1 copy

Ligands: indole-3-acetic acid (IAA) (CHEBI:16411)
EC: 2.3.2.27
Evidence: biological system reconstruction evidence based on inference from background scientific knowledge used in manual assertion (ECO:0005547)
References: PMID 17410169, PMID 21554755